Possible Homo sapiens genes, matched automatically to the figure's text: IFNAR1, IFNAR2, CGAS, TBK1, EIF2A, IL18, ATF3

Caption: Typhoid toxin’s mechanism of action involves its entry into the mitochondria, where it initiates the proinflammatory SASP by directly targeting mitochondrial DNA (mtDNA) and inducing damage to this essential genetic material. This mtDNA damage triggers a cascade of events, beginning with the disruption of mtDNA integrity, which subsequently leads to mitochondrial dysfunction and a disturbance in redox homeostasis. As a consequence of these perturbations, damaged mtDNA is released into the cytosol, activating the cGAS-STING signaling pathway. This activation, in turn, instigates the expression of proinflammatory components, ultimately contributing to the development of the proinflammatory SASP (Created with BioRender.com)
Paper: Mitochondrial injury induced by a Salmonella genotoxin triggers the proinflammatory senescence-associated secretory phenotype. Han-Yi Chen, et al. Nat Commun. 2024;15(NA). PMC10981749, F8
Pathway figure: Model for the induction of proinflammatory SASP by typhoid toxin
